Organism: Homo sapiens
Source: Membranome, side

Members (28):
- A6NDX4, A6NNC1, ADIG, ASPHD2, ASZ1, C1GALT1C1L, CCDC90B, CNPPD1, COQ8B, DCAKD, DHRS3, DNAJC11, FAM234B, FAM241A, FAM241B, GLT6D1, GRAMD2B, KLHDC7A, MGAM2, MIR17HG, MYORG, MYRFL, NMES1, PLAAT1, Q8N9W7, RNF217, SPAG4, TSNARE1

Category: inner side